Caption: Major G protein-coupled receptor (GPCR) signaling pathways. GPCR signaling is transduced through several canonical or noncanonical pathways that ultimately proceed through second messengers. The Gs and Gi pathways converge on AC to modulate intracellular cAMP; the Gq pathway increases intracellular Ca2+ and MAPK and PI3K/Akt signals by activating PLC; the β-arrestin/GRK pathway activates downstream MAPK and PI3K/Akt signals. AC adenylyl cyclase, ATP adenosine triphosphate, cAMP cyclic adenosine monophosphate, PKA protein kinase A, PLC phospholipase C, PIP2 phosphatidylinositol 4,5-bisphosphate, IP3 inositol trisphosphate, DAG diacylglycerol, PKC protein kinase C, MAPK mitogen-activated protein kinase, PI3K phosphoinositide-3-kinase, Akt serine-threonine protein kinase, GRK G protein-coupled receptor kinase
Paper: The role of GPCRs in bone diseases and dysfunctions. Jian Luo, et al. Bone Res. 2019;7:19. PMC6804689, F3
Pathway figure: Major G protein-coupled receptor (GPCR) signaling pathways
